# ER
Organism: Homo sapiens
Source: Wang, location

Members (16):
1. ABI1, BCAP31, CALR, CANX, CYP19A1, DNAJA1, GRIP1, HSP90B1, HSPA5, ITPR1, PADI1, PSEN2, PSENEN, RYR1, SEC63, SRPRA